HUA2 (SGD:S000005810)
Organism: Saccharomyces cerevisiae S288C
Type: Gene Ontology causal activity model

Annotated activities:
- HUA2 has no recorded biological process [no data found: GO_REF:0000015]
- HUA2 has no recorded molecular function [no data found: GO_REF:0000015]
Other statements:
- HUA2 (located in cytoplasm) [high throughput direct assay: PMID 14562095]